arachidonic acid metabolism in Clostridium acetobutylicum ATCC 824
Subsystem of OptFlux repository model iCAC490, a genome-scale metabolic model of Clostridium acetobutylicum ATCC 824. It holds 2 reactions and 1 gene.

1. Glutathione: 5-HPETE oxidoreductase, EC 1.11.1.9
   2 Glutathione + 5(S)-HPETE|5(S)-HPETE|5(S)-Hydroperoxy-6-trans-8,11,14-cis-eicosatetraenoic acid|(6E,8Z,11Z,14Z)-(5S)-5-Hydroperoxyeicosa-6,8,11,14-tetraenoate|(6E,8Z,11Z,14Z)-(5S)-5-Hydroperoxyeicosa-6,8,11,14-tetraenoic acid|(5S,6E,8Z,11Z,14Z)-5-Hydroperoxyicosa-6,8,11,14-tetraenoate <=> H2O + Glutathione disulfide + 5(S)-HETE|5(S)-HETE|5-Hydroxyeicosatetraenoate|5-HETE|(6E,8Z,11Z,14Z)-(5S)-5-Hydroxyicosa-6,8,11,14-tetraenoic acid  (cytoplasm)
   Genes: Unassigned

2. Glutathione: 15-HPETE oxidoreductase, EC 1.11.1.9
   2 Glutathione + 15(S)-HPETE|15(S)-HPETE|(5Z,8Z,11Z,13E)-(15S)-15-Hydroperoxyicosa-5,8,11,13-tetraenoic acid|15-Hydroperoxyeicosatetraenoate|15-Hydroperoxyicosatetraenoate|15-Hydroperoxyeicosatetraenoic acid|15-Hydroperoxyicosatetraenoic acid|(5Z,8Z,11Z,13E)-(15S)-15-Hydroperoxyicosa-5,8,11,13-tetraenoate <=> H2O + Glutathione disulfide + (15S)-15-Hydroxy-5,8,11-cis-13-trans-eicosatetraenoate|(15S)-15-Hydroxy-5,8,11-cis-13-trans-eicosatetraenoate|(15S)-15-Hydroxy-5,8,11-cis-13-trans-icosatetraenoate|(5Z,8Z,11Z,13E)-(15S)-15-Hydroxyicosa-5,8,11,13-tetraenoic acid|15(S)-HETE  (cytoplasm)
   Genes: Unassigned